A biochemical reaction

## Equation
Atropine + H2O <=> Tropine + Tropate

## Compounds
  H2O (C00001, H2O)
  Tropine (C00729, C8H15NO)
  Tropate (C01456, C9H10O3)
  Atropine (C01479, C17H23NO3)

## Substrate-product pairs
  Tropine / Atropine (RC00055)
  Tropate / Atropine (RC00523)

## Pathways
  Tropane, piperidine and pyridine alkaloid biosynthesis (map00960)
  Biosynthesis of secondary metabolites (map01110)

This reaction is atropine acylhydrolase.
KEGG reaction R03563

## Enzymes
  tropinesterase (EC 3.1.1.10)

## Cross-references
  RHEA: 23307
